Relations of Homo sapiens TBC1D19 in Comparative Toxicogenomics Database, through Pathway Commons
This database curates links between chemicals and genes. Its gene-to-gene pairs are inferred by rule, often only because both genes are linked to the same chemical, so the cited papers may not show a direct effect.

TBC1D19 has its expression controlled by TGFB1 [PMID 30165855].
TBC1D19 is affected by (-)-epigallocatechin 3-gallate [PMID 22079256]; 17beta-estradiol [PMID 17404688, 30165855]; aflatoxin B1 [PMID 19770486, 22100608]; all-trans-retinoic acid [PMID 33167477]; aristolochic acid A [PMID 33212167]; atrazine [PMID 22378314, 31315571]; benzo[a]pyrene [PMID 27901495]; chromium(6+) [PMID 30690063]; cisplatin [PMID 27392435]; cyclosporin A [PMID 25562108]; dicrotophos [PMID 28302478]; methyl methanesulfonate [PMID 23649840]; potassium chromate [PMID 22079256, 22714537]; progesterone [PMID 17404688]; temozolomide [PMID 31758290]; urethane [PMID 28818685]; valproic acid [PMID 23179753, 28001369, 29154799].